Organism: Dehalococcoides mccartyi (strain ATCC BAA-2100 / JCM 16839 / KCTC 5957 / BAV1)

Sub-pathway: L-valine from pyruvate
Step 2 of 4: Ketol-acid reductoisomerase (NADP(+)), gene ilvC (DehaBAV1_0750), UniProt A5FR44, EC 1.1.1.86
  (2R)-2,3-dihydroxy-3-methylbutanoate + NADP(+) = (2S)-2-acetolactate + NADPH + H(+) [RHEA:22068]
  (2R,3R)-2,3-dihydroxy-3-methylpentanoate + NADP(+) = (S)-2-ethyl-2-hydroxy-3-oxobutanoate + NADPH + H(+) [RHEA:13493]
  Cofactors: Mg(2+)
  Evidence for the pathway: by sequence model
Step 3 of 4: Dihydroxy-acid dehydratase, gene ilvD (DehaBAV1_0753), UniProt A5FR35, EC 4.2.1.9
  (2R)-2,3-dihydroxy-3-methylbutanoate => 3-methyl-2-oxobutanoate + H2O [RHEA:24809]
  (2R,3R)-2,3-dihydroxy-3-methylpentanoate => (S)-3-methyl-2-oxopentanoate + H2O [RHEA:27694]
  Cofactors: [2Fe-2S] cluster, Mg(2+)
  Function: Functions in the biosynthesis of branched-chain amino acids. Catalyzes the dehydration of (2R,3R)-2,3-dihydroxy-3-methylpentanoate (2,3-dihydroxy-3-methylvalerate) into 2-oxo-3-methylpentanoate (2-oxo-3-methylvalerate) and of (2R)-2,3-dihydroxy-3-methylbutanoate (2,3-dihydroxyisovalerate) into 2-oxo-3-methylbutanoate (2-oxoisovalerate), the penultimate precursor to L-isoleucine and L-valine, respectively.
  Evidence for the pathway: by sequence model

Pathway: L-valine biosynthesis (amino-acid biosynthesis) in Dehalococcoides mccartyi (strain ATCC BAA-2100 / JCM 16839 / KCTC 5957 / BAV1).
